dehydroabietadiene-diol (cpd25398) in ModelSEED biochemistry

formula C20H30O2, charge 0, mass 302.0; SMILES CC(C)c1ccc2c(c1)CCC1[C@](C)(C(O)O)CCC[C@]21C; InChIKey VAXDGLVOSGCOMC-IPNZSQQUSA-N

MetaCyc CPD-8723

Formed in:
- NADPH + O2 + H+ + dehydroabietadienol => H2O + NADP + dehydroabietadiene-diol (rxn24988, EC 1.14.13.-)
- NADPH + 5 H+ + Crocetin dialdehyde => NADP + dehydroabietadiene-diol (rxn36220, EC 1.1.1.71)
- NADH + 5 H+ + Crocetin dialdehyde => NAD + dehydroabietadiene-diol (rxn36221, EC 1.1.1.71)
- O2 + Reduced flavin + dehydroabietadienol <=> H2O + H+ + Flavin + dehydroabietadiene-diol (rxn47151)
Consumed in:
- dehydroabietadiene-diol <=> H2O + dehydroabietadienal (rxn24989)